Compound: UDP-N-acetyl-D-galactosamine 4,6-bissulfate
KEGG compound C04589

Properties
Formula: C17H27N3O23P2S2
Exact mass: 766.9952
Mol weight: 767.48

Reactions
3'-Phosphoadenylyl sulfate + UDP-N-acetyl-D-galactosamine 4-sulfate <=> Adenosine 3',5'-bisphosphate + UDP-N-acetyl-D-galactosamine 4,6-bissulfate (R04476, EC 2.8.2.7)

Cross-references
PubChem: 7188
ChEBI: 132803
J-GLOBAL: J2.752.143F
